A KEGG ortholog group

Functional classification:
  KEGG Orthology (KO) > Not Included in Pathway or Brite > Unclassified: metabolism > Enzymes with EC numbers
  Enzymes > 1. Oxidoreductases > 1.13  Acting on single donors with incorporation of molecular oxygen (oxygenases) > 1.13.11  With incorporation of two atoms of oxygen > 1.13.11.50  this ortholog

Name of this ortholog: acetylacetone-cleaving enzyme
KEGG ortholog K20148
Symbol: dke1
EC: 1.13.11.50

Cross-references:
  GO: 0033752

References:
  Straganz GD et al. Acetylacetone-cleaving enzyme Dke1: a novel C-C-bond-cleaving enzyme from Acinetobacter johnsonii. Biochem J 369:573-81 (2003) doi:10.1042/BJ20021047
